Pathway figure: Anti-estrogens mitigate mTORC1 inhibitor-induced activation of PI3K/AKT
Paper: Estrogen receptor alpha drives mTORC1 inhibitor-induced feedback activation of PI3K/AKT in ER+ breast cancer. Wei Yang, et al. Oncotarget. 2018 Feb 6;9(10):8810-8822. PMC5823630, Figure 6
Text mining of the figure suggests these Homo sapiens genes: IGF1, PDK1, IRS1, IGF1R, INSR

Caption: Depicted is the canonical signaling pathway in which ligand-activated IGF-1R/InsR homo- and hetero-dimers phosphorylate IRS-1/2 at Tyr sites, creating docking sites for p85/PI3K that derepress p110/PI3K. p110/PI3K converts PIP2 to PIP3, and PIP3 enables recruitment of PH domain-containing proteins (e.g., AKT, PDK1) to the cytoplasmic face of the plasma membrane. PDK1 and mTORC2 phosphorylate AKT, and activated AKT in turn signals through the TSC1/2 complex to activate mTORC1. mTORC1 and its phospho-activated substrate p70S6K phosphorylate IRS-1/2 at Ser residues to promote proteasomal degradation of IRS-1/2, creating a negative feedback loop. Inhibition of mTORC1 with RAD001 blocks such negative feedback, leading to increased IRS-1/2/PI3K/AKT activation. ER drives the expression of IGF-1R and IRS-1/2, which are downregulated by anti-estrogen treatment. Thus, anti-estrogens mitigate mTORC1 inhibitor-induced activation of PI3K/AKT in ER+ breast cancer cells.
